# Atm-Ikbkg-Parp1-Pias4 complex
Organism: Mus musculus
Source: CORUM 5.0

Subunits:
- Atm
- Ikbkg
- Parp1
- Pias4